Nicotinamide D-ribonucleotide + ATP = NAD+ + Pyrophosphate ( Nicotinate and Nicotinamide metabolism )
Source: INOH, through Pathway Commons. Organism: Homo sapiens.
Genes (2): NMNAT1, NMNAT2
Small molecules (4): ATP; Diphosphate; NAD(+); NMN zwitterion
These relations were computed from reaction records, so a cited paper may support only one of the underlying steps. Where INOH names a whole class, such as kinases, every member is listed, tested or not.

Binary relations derived from the pathway's reactions:
- Each of Diphosphate, NAD(+), NMN zwitterion is consumed under control of NMNAT1, NMNAT2.
- Each of Diphosphate, NAD(+) is used to produce ATP, NMN zwitterion.
- NMN zwitterion is used to produce Diphosphate, NAD(+).
- NMNAT1 controls production of Diphosphate [PMID 11027696, 11248244, 12574164]; NAD(+), NMN zwitterion.
- NMNAT2 controls production of Diphosphate, NAD(+), NMN zwitterion.
- Diphosphate reacts with NAD(+).